Ligand: COL5A2
Organism: Homo sapiens
Protein name: Collagen alpha-2(V) chain

Receptors in cell-cell communication lists:
1. DDR1 (Epithelial discoidin domain-containing receptor 1): listed by Baccin 2019 (via LIANA), CellTalkDB, Cellinker (via LIANA), ConnectomeDB2025, EMBRACE (via LIANA), ICELLNET v2, LIANA consensus, LRdb, NicheNet v2, OmniPath ligrecextra, Ramilowski 2015, connectomeDB2020, iTALK; ECM interaction: COL; secreted ligand; literature supported; PMID 16626936, 9659900
2. ITGA1 (Integrin alpha-1): listed by CellTalkDB, EMBRACE (via LIANA), LRdb, NicheNet v2, OmniPath ligrecextra, Ramilowski 2015, iTALK; putative; stimulation; PMID 32196115
3. ITGB1 (Integrin beta-1): listed by CellTalkDB, EMBRACE (via LIANA), LRdb, NicheNet v2, OmniPath ligrecextra, Ramilowski 2015, iTALK; putative; stimulation; PMID 32196115
4. DDR2 (Discoidin domain-containing receptor 2): listed by Cellinker (via LIANA), ConnectomeDB2025, NicheNet v2; PMID 9659900
5. ITGA1+ITGB1: listed by CellPhoneDB (via LIANA), ICELLNET (via LIANA), LIANA consensus
6. ITGA10+ITGB1: listed by CellPhoneDB (via LIANA), ICELLNET (via LIANA), LIANA consensus
7. ITGA11+ITGB1: listed by CellPhoneDB (via LIANA), ICELLNET (via LIANA), LIANA consensus
8. ITGA2+ITGB1: listed by CellPhoneDB (via LIANA), ICELLNET (via LIANA), LIANA consensus
9. CD93 (Complement component C1q receptor): listed by Cellinker (via LIANA), NicheNet v2
10. ITGB1+ITGA1: listed by CellPhoneDB v5, ICELLNET v2; Adhesion by Collagen/Integrin; adhesion-adhesion; ECM interaction: COL; PMID 15147720, 26857815, 16988024, 21421911
11. ITGB1+ITGA10: listed by CellPhoneDB v5, ICELLNET v2; Adhesion by Collagen/Integrin; adhesion-adhesion; ECM interaction: COL; PMID 15147720, 26857815, 16988024, 21421911
12. ITGB1+ITGA11: listed by CellPhoneDB v5, ICELLNET v2; Adhesion by Collagen/Integrin; adhesion-adhesion; ECM interaction: COL; PMID 15147720, 26857815, 16988024, 21421911
13. ITGB1+ITGA2: listed by CellPhoneDB v5, ICELLNET v2; Adhesion by Collagen/Integrin; adhesion-adhesion; ECM interaction: COL; PMID 15147720, 26857815, 16988024, 21421911
14. LAIR1 (Leukocyte-associated immunoglobulin-like receptor 1): listed by Cellinker (via LIANA), NicheNet v2
15. SDC1 (Syndecan-1): listed by Cellinker (via LIANA), NicheNet v2
16. ITGA10 (Integrin alpha-10): listed by NicheNet v2
17. ITGA11 (Integrin alpha-11): listed by NicheNet v2
18. ITGA2 (Integrin alpha-2): listed by NicheNet v2